Type: synthetic organic

Targets:
Fatty acid amide hydrolase [FAAH] (inhibitor, inhibition, selective; pIC50 7.8; human; PMID 18693015)
Fatty acid amide hydrolase-2 [FAAH2] (inhibitor, inhibition; pIC50 5.2; human; PMID 19095868)

Ligand: JNJ1661010